Curated chemical-gene interactions, Comparative Toxicogenomics Database
Organism: Homo sapiens

The compound binds to protein:
- TACR1, TACR3 (PMID 15925360)

Interactions in context:
- the compound binds to and results in decreased activity of TACR2 protein (PMID 15925360)

Compound: (N-N'-bis-(2-(1H-indol-3-yl)-ethyl)-N,N'-bis-(3-thiomorpholin-4-yl-propyl)-phthalamide) (MeSH C502587)
